NISHIMURA_AHG1-1-THAN-AHG3-1_ABA_DIFF
Arabidopsis thaliana, PlantGSEA

More strongly affected by ahg1-1 than ahg3-1 in germination in the presence of ABA (Table 3 PubmedID:17461784)

Collection: Literature

Genes (37):
- ABI1 (Protein phosphatase 2C family protein)
- ABI2 (Protein phosphatase 2C family protein)
- ABI5 (Basic-leucine zipper (bZIP) transcription factor family protein)
- AHG1 (Protein phosphatase 2C family protein)
- AT3G02120 (hydroxyproline-rich glycoprotein family protein)
- AT3G05260 (NAD(P)-binding Rossmann-fold superfamily protein)
- AT3G53040 (late embryogenesis abundant protein, putative / LEA protein)
- AT3G56350 (Iron/manganese superoxide dismutase family protein)
- AT5G07360 (Amidase family protein)
- AT5G35940 (Mannose-binding lectin superfamily protein)
- AT5G48110 (Terpenoid cyclases/Protein prenyltransferases superfamily protein)
- AT5G54370 (Late embryogenesis abundant (LEA) protein-like protein)
- AT5G62340 (Plant invertase/pectin methylesterase inhibitor superfamily protein)
- ATBETAFRUCT4 (Glycosyl hydrolases family 32 protein)
- ATHB13 (Homeobox-leucine zipper protein family)
- AtMT4a (plant EC metallothionein family protein)
- CER1 (Fatty acid hydroxylase superfamily)
- CRU2 (cruciferin 2)
- E12A11 (PEBP (phosphatidylethanolamine-binding protein) family protein)
- FTM1 (Plant stearoyl-acyl-carrier-protein desaturase family protein)
- GASA2 (GAST1 protein homolog 2)
- GEA6 (Stress induced protein)
- HAB1 (HYPERSENSITIVE TO ABA1)
- HAB2 (homology to ABI2)
- HSD1 (hydroxysteroid dehydrogenase 1)
- LHCA3 (PSI type III chlorophyll a/b-binding protein)
- MEE26 (hydroxyproline-rich glycoprotein family protein)
- OLEO4 (oleosin 4)
- PDF2.1 (Scorpion toxin-like knottin superfamily protein)
- PME5 (Pectin lyase-like superfamily protein)
- PP2CA (protein phosphatase 2CA)
- PSAG (photosystem I subunit G)
- SESA1 (seed storage albumin 1)
- SESA2 (seed storage albumin 2)
- SESA3 (seed storage albumin 3)
- SESA5 (seed storage albumin 5)
- sks15 (SKU5 similar 15)
